Targeting KRAS in NSCLC: Old Failures and New Options for “Non-G12c” Patients
Targeting KRAS in NSCLC: Old Failures and New Options for “Non-G12c” Patients. Francesca Jacobs, et al. Cancers (Basel). 2021 Dec;13(24):6332. PMC8699276, F1

RAS pathway and signalling.

Possible Homo sapiens genes, matched automatically to the figure's text: RALGDS, RLBP1, PTEN, GRB2, TIAM1, RAC1, PDK1, PAK1, MTOR, LOX
Possible Mus musculus genes, matched automatically to the figure's text: ras, Ralgds, Rlbp1, Pten, Grb2, Tiam1, Rac1, Pdk1, Pak1, Mtor, Lox
